Rv1288 (Esterase Rv1288, P9WM39), Mycobacterium tuberculosis H37Rv

Lipid metabolism enzyme curated in SwissLipids (SLP:000001945). Curated reactions: 6.

1. octanoate ester + H2O => aliphatic alcohol + H+ + octanoate (RHEA:47357)
2. decanoate ester + H2O => decanoate + aliphatic alcohol + H+ (RHEA:47361)
3. H2O + dodecanoate ester => H+ + aliphatic alcohol + dodecanoate (RHEA:47365)
4. H2O + butanoate ester => aliphatic alcohol + H+ + butyrate (RHEA:47349)
5. acetyl ester + H2O => aliphatic alcohol + H+ + acetate (RHEA:12958)
6. H2O + tetradecanoate ester => tetradecanoate + H+ + aliphatic alcohol (RHEA:47389)